Vmn1r230 (MGI:MGI:2159629)
Organism: Mus musculus
Type: Gene Ontology causal activity model

Annotated activities:
- Vmn1r230 acts causally upstream of or within response to pheromone [sequence similarity: PMID 11802169]
- Vmn1r230 has pheromone binding [sequence similarity: PMID 11802169]
- Vmn1r230 has pheromone receptor activity [sequence similarity: PMID 11802169]
Other statements:
- Vmn1r230 (located in plasma membrane) [sequence similarity: PMID 11802169]